Pathway figure: Novel perspective in pancreatic cancer therapy: Targeting ferroptosis pathway
Paper: Novel perspective in pancreatic cancer therapy: Targeting ferroptosis pathway. Yang Yang, et al. World J Gastrointest Oncol. 2021 Nov 15;13(11):1668-1679. PMC8603450, F2
Possible Homo sapiens genes, matched automatically to the figure's text: TF, STEAP3, LCN2, LTF, NEDD4L

Caption: Iron transport. DMT1: Divalent metal transporter 1; LCN2: Lipocalin-2; LTF: Lactotransferrin; NEDD4L: Neural precursor cell-expressed developmentally downregulated 4-like. SD: Siderophore; STEAP3: Six-transmembrane epithelial antigen of the prostate 3; TFR1: Transferrin receptor 1; TFR2: Transferrin receptor 2.
